Organism: Mus musculus

Receptors in cell-cell communication lists:
Nrxn1 (Neurexin-1): listed by Baccin 2020, Cain 2020, CellTalkDB, LIANA mouse consensus, OmniPath ligrecextra, Skelly 2018; secreted ligand; curators' verdict: not expressed; PMID 8699246

Ligand: Nxph2
Protein name: Neurexophilin-2